RHEA:73571: (E,E)-piperate + ATP + CoA = (E,E)-piperoyl-CoA + AMP + diphosphate

Left side:
- (E,E)-piperate: CHEBI:192831; formula C12H9O4, charge -1; SMILES O=C([O-])/C=C/C=C/c1ccc2c(c1)OCO2
- ATP [ATP(4−)]: CHEBI:30616; formula C10H12N5O13P3, charge -4; SMILES Nc1ncnc2c1ncn2[C@@H]1O[C@H](COP(=O)([O-])OP(=O)([O-])OP(=O)([O-])[O-])[C@@H](O)[C@H]1O
- CoA [coenzyme A(4−)]: CHEBI:57287; formula C21H32N7O16P3S, charge -4; SMILES CC(C)(COP(=O)([O-])OP(=O)([O-])OC[C@H]1O[C@@H](n2cnc3c(N)ncnc32)[C@H](O)[C@@H]1OP(=O)([O-])[O-])[C@@H](O)C(=O)NCCC(=O)NCCS
Right side:
- (E,E)-piperoyl-CoA [(E,E)-piperonyl-CoA(4−)]: CHEBI:57325; formula C33H40N7O19P3S, charge -4; SMILES CC(C)(COP(=O)([O-])OP(=O)([O-])OC[C@H]1O[C@@H](n2cnc3c(N)ncnc32)[C@H](O)[C@@H]1OP(=O)([O-])[O-])[C@@H](O)C(=O)NCCC(=O)NCCSC(=O)/C=C/C=C/c1ccc2c(c1)OCO2
- AMP [adenosine 5'-monophosphate(2−)]: CHEBI:456215; formula C10H12N5O7P, charge -2; SMILES Nc1ncnc2c1ncn2[C@@H]1O[C@H](COP(=O)([O-])[O-])[C@@H](O)[C@H]1O
- diphosphate [diphosphate(3−)]: CHEBI:33019; formula HO7P2, charge -3; SMILES O=P([O-])([O-])OP(=O)([O-])O
Reaction SMILES (left to right): O=C([O-])/C=C/C=C/C1=CC2=C(C=C1)OCO2.NC1=NC=NC2=C1N=CN2[C@@H]1O[C@H](COP(=O)([O-])OP(=O)([O-])OP(=O)([O-])[O-])[C@@H](O)[C@H]1O.CC(C)(COP(=O)([O-])OP(=O)([O-])OC[C@H]1O[C@@H](N2C=NC3=C2N=CN=C3N)[C@H](O)[C@@H]1OP(=O)([O-])[O-])[C@@H](O)C(=O)NCCC(=O)NCCS>>CC(C)(COP(=O)([O-])OP(=O)([O-])OC[C@H]1O[C@@H](N2C=NC3=C2N=CN=C3N)[C@H](O)[C@@H]1OP(=O)([O-])[O-])[C@@H](O)C(=O)NCCC(=O)NCCSC(=O)/C=C/C=C/C1=C/C=C2/OCO\C2=C/1.NC1=NC=NC2=C1N=CN2[C@@H]1O[C@H](COP(=O)([O-])[O-])[C@@H](O)[C@H]1O.O=P([O-])([O-])OP(=O)([O-])O
Status: approved, chemically balanced.
Comment: Multi-step reaction: RHEA:73575 and RHEA:73579
Specific form of: a carboxylate + ATP + CoA = an acyl-CoA + AMP + diphosphate (RHEA:24336)

Enzymes curated in Swiss-Prot (1 proteins, 1 organisms):
- Piper nigrum (Black pepper): Piperic acid--CoA ligase (A0A6B9HER0; physiological direction left-to-right; experimental; PMID:31837062)

Literature: PMID:31837062
